Fasudil inhibits the myogenic response in the fetal pulmonary circulation
Fasudil inhibits the myogenic response in the fetal pulmonary circulation. Pierre Tourneux, et al. Am J Physiol Heart Circ Physiol. 2008 Oct;295(4):H1505-H1513. PMC2593508, F8

Schematic illustrating proposed mechanisms underlying the net effects of DA compression on fetal pulmonary blood flow during DA compression, which represent an equilibrium between flow-induced vasodilation and pressure-induced vasoconstriction (myogenic tone). Rho-kinase pathway is related to calcium sensitization, high vascular tone, and myogenic response, which are offset through activation of the nitric oxide (NO) pathway, which induces vasodilation. GC, guanylate cyclase; GTP, guanosine 5′-triphosphate; cGMP, guanosine 3′,5′-cyclic monophosphate; Ca2+, intracellular calcium; MLC, myosin light chain; MLC-P, phosphorylated MLC; MLCK, MLC kinase; MLCPh, MLC phosphatase (active); MLCPh-P, phosphorylated MLC phosphatase (inactive).

Possible Homo sapiens genes, matched automatically to the figure's text: GC, RHOA, RHO
